Pyridoxal 5'-phosphate salvage in Pseudomonas putida (strain GB-1)

Class: Cofactor metabolism

Sub-pathway: pyridoxal 5'-phosphate from pyridoxal
Step 1 of 1: Pyridoxal kinase PdxY, gene pdxY (PputGB1_5406), UniProt B0KR83, EC 2.7.1.35
  pyridoxal + ATP = pyridoxal 5'-phosphate + ADP + H(+) [RHEA:10224]
  Cofactors: Mg(2+)
  Evidence for the pathway: by sequence model

Sub-pathway: pyridoxal 5'-phosphate from pyridoxamine 5'-phosphate
Step 1 of 1: Pyridoxine/pyridoxamine 5'-phosphate oxidase, gene pdxH (PputGB1_4286), UniProt B0KUA9, EC 1.4.3.5
  pyridoxamine 5'-phosphate + O2 + H2O = pyridoxal 5'-phosphate + H2O2 + NH4(+) [RHEA:15817]
  pyridoxine 5'-phosphate + O2 = pyridoxal 5'-phosphate + H2O2 [RHEA:15149]
  Cofactors: FMN
  Evidence for the pathway: by sequence model

Sub-pathway: pyridoxal 5'-phosphate from pyridoxine 5'-phosphate
Step 1 of 1: Pyridoxine/pyridoxamine 5'-phosphate oxidase, gene pdxH (PputGB1_4286), UniProt B0KUA9, EC 1.4.3.5
  pyridoxamine 5'-phosphate + O2 + H2O = pyridoxal 5'-phosphate + H2O2 + NH4(+) [RHEA:15817]
  pyridoxine 5'-phosphate + O2 = pyridoxal 5'-phosphate + H2O2 [RHEA:15149]
  Cofactors: FMN
  Function: Catalyzes the oxidation of either pyridoxine 5'-phosphate (PNP) or pyridoxamine 5'-phosphate (PMP) into pyridoxal 5'-phosphate (PLP).
  Evidence for the pathway: by sequence model
